NPP2 (SGD:S000000742)
Organism: Saccharomyces cerevisiae S288C
Type: Gene Ontology causal activity model

Annotated activities:
- NPP2 acts in nucleoside triphosphate metabolic process [mutant phenotype: PMID 16278456]
- NPP2 has nucleoside triphosphate diphosphatase activity [mutant phenotype: PMID 16278456]
- NPP2 has ribonucleoside triphosphate phosphatase activity [genetic interaction: PMID 16278456]
- NPP2 has zinc ion binding [automatically integrated combinatorial: PMID 30358795]
Other statements:
- NPP2 (located in endoplasmic reticulum) [high throughput direct assay: PMID 26928762]